Organism: Homo sapiens
Location: Cell membrane; Multi-pass membrane protein; Cell projection; dendrite
General function: Involved in protein binding
Specific function: Pore-forming (alpha) subunit of voltage-gated rapidly inactivating A-type potassium channels. May contribute to I(To) current in heart and I(Sa) current in neurons. Channel properties are modulated by interactions with other alpha subunits and with regulatory subunits
Domains: Ion_trans (PF00520), K_tetra (PF02214), Shal-type (PF11601)

Associated metabolites
Potassium; Disopyramide (PMID 9781919)

Pathways
3-Methylthiofentanyl Action Pathway (SMP00679); Alfentanil Action Pathway (SMP00413); Alvimopan Action Pathway (SMP00685); Anileridine Action Pathway (SMP00674); Benzocaine Action Pathway (SMP00392); Bupivacaine Action Pathway (SMP00393); Buprenorphine Action Pathway (SMP00684); Carfentanil Action Pathway (SMP00414); Chloroprocaine Action Pathway (SMP00394); Citalopram Action Pathway (SMP00424); Cocaine Action Pathway (SMP00395); Codeine Action Pathway (SMP00405); Desipramine Action Pathway (SMP00423); Dezocine Action Pathway (SMP00676); Dibucaine Action Pathway (SMP00396); Dihydromorphine Action Pathway (SMP00689); Dimethylthiambutene Action Pathway (SMP00680); Diphenoxylate Action Pathway (SMP00675); Escitalopram Action Pathway (SMP00425); Ethylmorphine Action Pathway (SMP00681); Fentanyl Action Pathway (SMP00415); Fluoxetine Action Pathway (SMP00426); Heroin Action Pathway (SMP00407); Hydrocodone Action Pathway (SMP00411); Hydromorphone Action Pathway (SMP00410); Imipramine Action Pathway (SMP00422); Ketobemidone  Action Pathway (SMP00690); Levallorphan Action Pathway (SMP00683); Levobupivacaine Action Pathway (SMP00397); Levomethadyl Acetate Action Action Pathway (SMP00677); Levorphanol Action Pathway (SMP00673); Lidocaine (Local Anaesthetic) Action Pathway (SMP00398); Mepivacaine Action Pathway (SMP00399); Methadone Action Pathway (SMP00408); Methadyl Acetate Action Pathway (SMP00678); Morphine Action Pathway (SMP00406); Nalbuphine Action Pathway (SMP00691); Naloxone Action Pathway (SMP00688); Naltrexone Action Pathway (SMP00687); Nicotine Action Pathway (SMP00431); Oxybuprocaine Action Pathway (SMP00400); Oxycodone Action Pathway (SMP00409); Oxymorphone Action Pathway (SMP00412); Pentazocine Action Pathway (SMP00686); Prilocaine Action Pathway (SMP00401); Procaine Action Pathway (SMP00402); Proparacaine Action Pathway (SMP00403); Propoxyphene Action Pathway (SMP00672); Remifentanil Action Pathway (SMP00416); Ropivacaine Action Pathway (SMP00404); Sufentanil Action Pathway (SMP00417); Tramadol Action Action Pathway (SMP00671)

Gene Ontology
Component: cell part; voltage-gated potassium channel complex; potassium channel complex; cation channel complex; ion channel complex; membrane; macromolecular complex; protein complex
Function: ion channel activity; binding; protein binding; voltage-gated potassium channel activity; potassium channel activity; cation channel activity; transporter activity; ion transmembrane transporter activity; substrate-specific transmembrane transporter activity; transmembrane transporter activity
Process: transmembrane transport; monovalent inorganic cation transport; potassium ion transport; cation transport; ion transport; transport; establishment of localization

References
PMID 15489334, PMID 12853948, PMID 10470851, PMID 10676964, PMID 15358149, PMID 14980207, PMID 11287421, PMID 14623880, PMID 14980201, PMID 11847232, PMID 9843794, PMID 10551270, PMID 10729221, PMID 11102480, PMID 12451113, PMID 15454437, PMID 19213956

Protein: Potassium voltage-gated channel subfamily D member 2 (gene KCND2, UniProt Q9NZV8, HMDBP10843, locus 7q31); also called Voltage-gated potassium channel subunit Kv4.2